Curated chemical-gene interactions, Comparative Toxicogenomics Database (part 4 of 5)
Organism: Ovis aries

- [[Biotin co-treated with Pantothenic Acid co-treated with INS protein co-treated with Dexamethasone co-treated with the compound co-treated with Rosiglitazone] results in increased susceptibility to bisphenol A] which results in decreased expression of PHLDB2 mRNA (PMID 35504463)
- [[Biotin co-treated with Pantothenic Acid co-treated with INS protein co-treated with Dexamethasone co-treated with the compound co-treated with Rosiglitazone] results in increased susceptibility to bisphenol A] which results in decreased expression of PIK3C2A mRNA (PMID 35504463)
- [[Biotin co-treated with Pantothenic Acid co-treated with INS protein co-treated with Dexamethasone co-treated with the compound co-treated with Rosiglitazone] results in increased susceptibility to bisphenol A] which results in decreased expression of PIK3C2B mRNA (PMID 35504463)
- [[Biotin co-treated with Pantothenic Acid co-treated with INS protein co-treated with Dexamethasone co-treated with the compound co-treated with Rosiglitazone] results in increased susceptibility to bisphenol A] which results in decreased expression of PIK3CB mRNA (PMID 35504463)
- [[Biotin co-treated with Pantothenic Acid co-treated with INS protein co-treated with Dexamethasone co-treated with the compound co-treated with Rosiglitazone] results in increased susceptibility to bisphenol A] which results in decreased expression of PLCB4 mRNA (PMID 35504463)
- [[Biotin co-treated with Pantothenic Acid co-treated with INS protein co-treated with Dexamethasone co-treated with the compound co-treated with Rosiglitazone] results in increased susceptibility to bisphenol A] which results in decreased expression of PLEKHA7 mRNA (PMID 35504463)
- [[Biotin co-treated with Pantothenic Acid co-treated with INS protein co-treated with Dexamethasone co-treated with the compound co-treated with Rosiglitazone] results in increased susceptibility to bisphenol A] which results in decreased expression of PLEKHG1 mRNA (PMID 35504463)
- [[Biotin co-treated with Pantothenic Acid co-treated with INS protein co-treated with Dexamethasone co-treated with the compound co-treated with Rosiglitazone] results in increased susceptibility to bisphenol A] which results in decreased expression of PLEKHG3 mRNA (PMID 35504463)
- [[Biotin co-treated with Pantothenic Acid co-treated with INS protein co-treated with Dexamethasone co-treated with the compound co-treated with Rosiglitazone] results in increased susceptibility to bisphenol A] which results in decreased expression of PLK3 mRNA (PMID 35504463)
- [[Biotin co-treated with Pantothenic Acid co-treated with INS protein co-treated with Dexamethasone co-treated with the compound co-treated with Rosiglitazone] results in increased susceptibility to bisphenol A] which results in decreased expression of PLPPR3 mRNA (PMID 35504463)
- [[Biotin co-treated with Pantothenic Acid co-treated with INS protein co-treated with Dexamethasone co-treated with the compound co-treated with Rosiglitazone] results in increased susceptibility to bisphenol A] which results in decreased expression of PLS1 mRNA (PMID 35504463)
- [[Biotin co-treated with Pantothenic Acid co-treated with INS protein co-treated with Dexamethasone co-treated with the compound co-treated with Rosiglitazone] results in increased susceptibility to bisphenol A] which results in decreased expression of PLXNA2 mRNA (PMID 35504463)
- [[Biotin co-treated with Pantothenic Acid co-treated with INS protein co-treated with Dexamethasone co-treated with the compound co-treated with Rosiglitazone] results in increased susceptibility to bisphenol A] which results in decreased expression of PLXNC1 mRNA (PMID 35504463)
- [[Biotin co-treated with Pantothenic Acid co-treated with INS protein co-treated with Dexamethasone co-treated with the compound co-treated with Rosiglitazone] results in increased susceptibility to bisphenol A] which results in decreased expression of PMEPA1 mRNA (PMID 35504463)
- [[Biotin co-treated with Pantothenic Acid co-treated with INS protein co-treated with Dexamethasone co-treated with the compound co-treated with Rosiglitazone] results in increased susceptibility to bisphenol A] which results in decreased expression of PMP22 mRNA (PMID 35504463)
- [[Biotin co-treated with Pantothenic Acid co-treated with INS protein co-treated with Dexamethasone co-treated with the compound co-treated with Rosiglitazone] results in increased susceptibility to bisphenol A] which results in decreased expression of POU2F1 mRNA (PMID 35504463)
- [[Biotin co-treated with Pantothenic Acid co-treated with INS protein co-treated with Dexamethasone co-treated with the compound co-treated with Rosiglitazone] results in increased susceptibility to bisphenol A] which results in decreased expression of PPARA mRNA (PMID 35504463)
- [[Biotin co-treated with Pantothenic Acid co-treated with INS protein co-treated with Dexamethasone co-treated with the compound co-treated with Rosiglitazone] results in increased susceptibility to bisphenol A] which results in decreased expression of PPARGC1A mRNA (PMID 35504463)
- [[Biotin co-treated with Pantothenic Acid co-treated with INS protein co-treated with Dexamethasone co-treated with the compound co-treated with Rosiglitazone] results in increased susceptibility to bisphenol A] which results in decreased expression of PPFIA4 mRNA (PMID 35504463)
- [[Biotin co-treated with Pantothenic Acid co-treated with INS protein co-treated with Dexamethasone co-treated with the compound co-treated with Rosiglitazone] results in increased susceptibility to bisphenol A] which results in decreased expression of PPFIBP2 mRNA (PMID 35504463)
- [[Biotin co-treated with Pantothenic Acid co-treated with INS protein co-treated with Dexamethasone co-treated with the compound co-treated with Rosiglitazone] results in increased susceptibility to bisphenol A] which results in decreased expression of PPM1K mRNA (PMID 35504463)
- [[Biotin co-treated with Pantothenic Acid co-treated with INS protein co-treated with Dexamethasone co-treated with the compound co-treated with Rosiglitazone] results in increased susceptibility to bisphenol A] which results in decreased expression of PPP1R16B mRNA (PMID 35504463)
- [[Biotin co-treated with Pantothenic Acid co-treated with INS protein co-treated with Dexamethasone co-treated with the compound co-treated with Rosiglitazone] results in increased susceptibility to bisphenol A] which results in decreased expression of PPP2R3A mRNA (PMID 35504463)
- [[Biotin co-treated with Pantothenic Acid co-treated with INS protein co-treated with Dexamethasone co-treated with the compound co-treated with Rosiglitazone] results in increased susceptibility to bisphenol A] which results in decreased expression of PRKACB mRNA (PMID 35504463)
- [[Biotin co-treated with Pantothenic Acid co-treated with INS protein co-treated with Dexamethasone co-treated with the compound co-treated with Rosiglitazone] results in increased susceptibility to bisphenol A] which results in decreased expression of PRKG2 mRNA (PMID 35504463)
- [[Biotin co-treated with Pantothenic Acid co-treated with INS protein co-treated with Dexamethasone co-treated with the compound co-treated with Rosiglitazone] results in increased susceptibility to bisphenol A] which results in decreased expression of PROCR mRNA (PMID 35504463)
- [[Biotin co-treated with Pantothenic Acid co-treated with INS protein co-treated with Dexamethasone co-treated with the compound co-treated with Rosiglitazone] results in increased susceptibility to bisphenol A] which results in decreased expression of PROM1 mRNA (PMID 35504463)
- [[Biotin co-treated with Pantothenic Acid co-treated with INS protein co-treated with Dexamethasone co-treated with the compound co-treated with Rosiglitazone] results in increased susceptibility to bisphenol A] which results in decreased expression of PRR5L mRNA (PMID 35504463)
- [[Biotin co-treated with Pantothenic Acid co-treated with INS protein co-treated with Dexamethasone co-treated with the compound co-treated with Rosiglitazone] results in increased susceptibility to bisphenol A] which results in decreased expression of PRRC2B mRNA (PMID 35504463)
- [[Biotin co-treated with Pantothenic Acid co-treated with INS protein co-treated with Dexamethasone co-treated with the compound co-treated with Rosiglitazone] results in increased susceptibility to bisphenol A] which results in decreased expression of PRSS23 mRNA (PMID 35504463)
- [[Biotin co-treated with Pantothenic Acid co-treated with INS protein co-treated with Dexamethasone co-treated with the compound co-treated with Rosiglitazone] results in increased susceptibility to bisphenol A] which results in decreased expression of PRTG mRNA (PMID 35504463)
- [[Biotin co-treated with Pantothenic Acid co-treated with INS protein co-treated with Dexamethasone co-treated with the compound co-treated with Rosiglitazone] results in increased susceptibility to bisphenol A] which results in decreased expression of PTAR1 mRNA (PMID 35504463)
- [[Biotin co-treated with Pantothenic Acid co-treated with INS protein co-treated with Dexamethasone co-treated with the compound co-treated with Rosiglitazone] results in increased susceptibility to bisphenol A] which results in decreased expression of PTPN14 mRNA (PMID 35504463)
- [[Biotin co-treated with Pantothenic Acid co-treated with INS protein co-treated with Dexamethasone co-treated with the compound co-treated with Rosiglitazone] results in increased susceptibility to bisphenol A] which results in decreased expression of PTPRD mRNA (PMID 35504463)
- [[Biotin co-treated with Pantothenic Acid co-treated with INS protein co-treated with Dexamethasone co-treated with the compound co-treated with Rosiglitazone] results in increased susceptibility to bisphenol A] which results in decreased expression of PTPRJ mRNA (PMID 35504463)
- [[Biotin co-treated with Pantothenic Acid co-treated with INS protein co-treated with Dexamethasone co-treated with the compound co-treated with Rosiglitazone] results in increased susceptibility to bisphenol A] which results in decreased expression of QKI mRNA (PMID 35504463)
- [[Biotin co-treated with Pantothenic Acid co-treated with INS protein co-treated with Dexamethasone co-treated with the compound co-treated with Rosiglitazone] results in increased susceptibility to bisphenol A] which results in decreased expression of RAD54L2 mRNA (PMID 35504463)
- [[Biotin co-treated with Pantothenic Acid co-treated with INS protein co-treated with Dexamethasone co-treated with the compound co-treated with Rosiglitazone] results in increased susceptibility to bisphenol A] which results in decreased expression of RAPH1 mRNA (PMID 35504463)
- [[Biotin co-treated with Pantothenic Acid co-treated with INS protein co-treated with Dexamethasone co-treated with the compound co-treated with Rosiglitazone] results in increased susceptibility to bisphenol A] which results in decreased expression of RASGRF2 mRNA (PMID 35504463)
- [[Biotin co-treated with Pantothenic Acid co-treated with INS protein co-treated with Dexamethasone co-treated with the compound co-treated with Rosiglitazone] results in increased susceptibility to bisphenol A] which results in decreased expression of RBM33 mRNA (PMID 35504463)
- [[Biotin co-treated with Pantothenic Acid co-treated with INS protein co-treated with Dexamethasone co-treated with the compound co-treated with Rosiglitazone] results in increased susceptibility to bisphenol A] which results in decreased expression of RBM41 mRNA (PMID 35504463)
- [[Biotin co-treated with Pantothenic Acid co-treated with INS protein co-treated with Dexamethasone co-treated with the compound co-treated with Rosiglitazone] results in increased susceptibility to bisphenol A] which results in decreased expression of RBMS3 mRNA (PMID 35504463)
- [[Biotin co-treated with Pantothenic Acid co-treated with INS protein co-treated with Dexamethasone co-treated with the compound co-treated with Rosiglitazone] results in increased susceptibility to bisphenol A] which results in decreased expression of RC3H1 mRNA (PMID 35504463)
- [[Biotin co-treated with Pantothenic Acid co-treated with INS protein co-treated with Dexamethasone co-treated with the compound co-treated with Rosiglitazone] results in increased susceptibility to bisphenol A] which results in decreased expression of RCAN1 mRNA (PMID 35504463)
- [[Biotin co-treated with Pantothenic Acid co-treated with INS protein co-treated with Dexamethasone co-treated with the compound co-treated with Rosiglitazone] results in increased susceptibility to bisphenol A] which results in decreased expression of REL mRNA (PMID 35504463)
- [[Biotin co-treated with Pantothenic Acid co-treated with INS protein co-treated with Dexamethasone co-treated with the compound co-treated with Rosiglitazone] results in increased susceptibility to bisphenol A] which results in decreased expression of RETREG1 mRNA (PMID 35504463)
- [[Biotin co-treated with Pantothenic Acid co-treated with INS protein co-treated with Dexamethasone co-treated with the compound co-treated with Rosiglitazone] results in increased susceptibility to bisphenol A] which results in decreased expression of RFFL mRNA (PMID 35504463)
- [[Biotin co-treated with Pantothenic Acid co-treated with INS protein co-treated with Dexamethasone co-treated with the compound co-treated with Rosiglitazone] results in increased susceptibility to bisphenol A] which results in decreased expression of RFLNB mRNA (PMID 35504463)
- [[Biotin co-treated with Pantothenic Acid co-treated with INS protein co-treated with Dexamethasone co-treated with the compound co-treated with Rosiglitazone] results in increased susceptibility to bisphenol A] which results in decreased expression of RFX3 mRNA (PMID 35504463)
- [[Biotin co-treated with Pantothenic Acid co-treated with INS protein co-treated with Dexamethasone co-treated with the compound co-treated with Rosiglitazone] results in increased susceptibility to bisphenol A] which results in decreased expression of RHBDF2 mRNA (PMID 35504463)
- [[Biotin co-treated with Pantothenic Acid co-treated with INS protein co-treated with Dexamethasone co-treated with the compound co-treated with Rosiglitazone] results in increased susceptibility to bisphenol A] which results in decreased expression of RHOB mRNA (PMID 35504463)
- [[Biotin co-treated with Pantothenic Acid co-treated with INS protein co-treated with Dexamethasone co-treated with the compound co-treated with Rosiglitazone] results in increased susceptibility to bisphenol A] which results in decreased expression of RICTOR mRNA (PMID 35504463)
- [[Biotin co-treated with Pantothenic Acid co-treated with INS protein co-treated with Dexamethasone co-treated with the compound co-treated with Rosiglitazone] results in increased susceptibility to bisphenol A] which results in decreased expression of RIPOR2 mRNA (PMID 35504463)
- [[Biotin co-treated with Pantothenic Acid co-treated with INS protein co-treated with Dexamethasone co-treated with the compound co-treated with Rosiglitazone] results in increased susceptibility to bisphenol A] which results in decreased expression of RNF150 mRNA (PMID 35504463)
- [[Biotin co-treated with Pantothenic Acid co-treated with INS protein co-treated with Dexamethasone co-treated with the compound co-treated with Rosiglitazone] results in increased susceptibility to bisphenol A] which results in decreased expression of RPS6KA6 mRNA (PMID 35504463)
- [[Biotin co-treated with Pantothenic Acid co-treated with INS protein co-treated with Dexamethasone co-treated with the compound co-treated with Rosiglitazone] results in increased susceptibility to bisphenol A] which results in decreased expression of RSPH1 mRNA (PMID 35504463)
- [[Biotin co-treated with Pantothenic Acid co-treated with INS protein co-treated with Dexamethasone co-treated with the compound co-treated with Rosiglitazone] results in increased susceptibility to bisphenol A] which results in decreased expression of S100A1 mRNA (PMID 35504463)
- [[Biotin co-treated with Pantothenic Acid co-treated with INS protein co-treated with Dexamethasone co-treated with the compound co-treated with Rosiglitazone] results in increased susceptibility to bisphenol A] which results in decreased expression of S1PR3 mRNA (PMID 35504463)
- [[Biotin co-treated with Pantothenic Acid co-treated with INS protein co-treated with Dexamethasone co-treated with the compound co-treated with Rosiglitazone] results in increased susceptibility to bisphenol A] which results in decreased expression of SCN9A mRNA (PMID 35504463)
- [[Biotin co-treated with Pantothenic Acid co-treated with INS protein co-treated with Dexamethasone co-treated with the compound co-treated with Rosiglitazone] results in increased susceptibility to bisphenol A] which results in decreased expression of SCUBE3 mRNA (PMID 35504463)
- [[Biotin co-treated with Pantothenic Acid co-treated with INS protein co-treated with Dexamethasone co-treated with the compound co-treated with Rosiglitazone] results in increased susceptibility to bisphenol A] which results in decreased expression of SEL1L mRNA (PMID 35504463)
- [[Biotin co-treated with Pantothenic Acid co-treated with INS protein co-treated with Dexamethasone co-treated with the compound co-treated with Rosiglitazone] results in increased susceptibility to bisphenol A] which results in decreased expression of SEMA3A mRNA (PMID 35504463)
- [[Biotin co-treated with Pantothenic Acid co-treated with INS protein co-treated with Dexamethasone co-treated with the compound co-treated with Rosiglitazone] results in increased susceptibility to bisphenol A] which results in decreased expression of SEMA4D mRNA (PMID 35504463)
- [[Biotin co-treated with Pantothenic Acid co-treated with INS protein co-treated with Dexamethasone co-treated with the compound co-treated with Rosiglitazone] results in increased susceptibility to bisphenol A] which results in decreased expression of SEMA5A mRNA (PMID 35504463)
- [[Biotin co-treated with Pantothenic Acid co-treated with INS protein co-treated with Dexamethasone co-treated with the compound co-treated with Rosiglitazone] results in increased susceptibility to bisphenol A] which results in decreased expression of SEMA6A mRNA (PMID 35504463)
- [[Biotin co-treated with Pantothenic Acid co-treated with INS protein co-treated with Dexamethasone co-treated with the compound co-treated with Rosiglitazone] results in increased susceptibility to bisphenol A] which results in decreased expression of SEMA6D mRNA (PMID 35504463)
- [[Biotin co-treated with Pantothenic Acid co-treated with INS protein co-treated with Dexamethasone co-treated with the compound co-treated with Rosiglitazone] results in increased susceptibility to bisphenol A] which results in decreased expression of SERINC2 mRNA (PMID 35504463)
- [[Biotin co-treated with Pantothenic Acid co-treated with INS protein co-treated with Dexamethasone co-treated with the compound co-treated with Rosiglitazone] results in increased susceptibility to bisphenol A] which results in decreased expression of SERPINB1 mRNA (PMID 35504463)
- [[Biotin co-treated with Pantothenic Acid co-treated with INS protein co-treated with Dexamethasone co-treated with the compound co-treated with Rosiglitazone] results in increased susceptibility to bisphenol A] which results in decreased expression of SERPINF2 mRNA (PMID 35504463)
- [[Biotin co-treated with Pantothenic Acid co-treated with INS protein co-treated with Dexamethasone co-treated with the compound co-treated with Rosiglitazone] results in increased susceptibility to bisphenol A] which results in decreased expression of SESN3 mRNA (PMID 35504463)
- [[Biotin co-treated with Pantothenic Acid co-treated with INS protein co-treated with Dexamethasone co-treated with the compound co-treated with Rosiglitazone] results in increased susceptibility to bisphenol A] which results in decreased expression of SETBP1 mRNA (PMID 35504463)
- [[Biotin co-treated with Pantothenic Acid co-treated with INS protein co-treated with Dexamethasone co-treated with the compound co-treated with Rosiglitazone] results in increased susceptibility to bisphenol A] which results in decreased expression of SFMBT2 mRNA (PMID 35504463)
- [[Biotin co-treated with Pantothenic Acid co-treated with INS protein co-treated with Dexamethasone co-treated with the compound co-treated with Rosiglitazone] results in increased susceptibility to bisphenol A] which results in decreased expression of SGCD mRNA (PMID 35504463)
- [[Biotin co-treated with Pantothenic Acid co-treated with INS protein co-treated with Dexamethasone co-treated with the compound co-treated with Rosiglitazone] results in increased susceptibility to bisphenol A] which results in decreased expression of SHROOM4 mRNA (PMID 35504463)
- [[Biotin co-treated with Pantothenic Acid co-treated with INS protein co-treated with Dexamethasone co-treated with the compound co-treated with Rosiglitazone] results in increased susceptibility to bisphenol A] which results in decreased expression of SKIL mRNA (PMID 35504463)
- [[Biotin co-treated with Pantothenic Acid co-treated with INS protein co-treated with Dexamethasone co-treated with the compound co-treated with Rosiglitazone] results in increased susceptibility to bisphenol A] which results in decreased expression of SLC16A3 mRNA (PMID 35504463)
- [[Biotin co-treated with Pantothenic Acid co-treated with INS protein co-treated with Dexamethasone co-treated with the compound co-treated with Rosiglitazone] results in increased susceptibility to bisphenol A] which results in decreased expression of SLC17A9 mRNA (PMID 35504463)
- [[Biotin co-treated with Pantothenic Acid co-treated with INS protein co-treated with Dexamethasone co-treated with the compound co-treated with Rosiglitazone] results in increased susceptibility to bisphenol A] which results in decreased expression of SLC1A2 mRNA (PMID 35504463)
- [[Biotin co-treated with Pantothenic Acid co-treated with INS protein co-treated with Dexamethasone co-treated with the compound co-treated with Rosiglitazone] results in increased susceptibility to bisphenol A] which results in decreased expression of SLC29A1 mRNA (PMID 35504463)
- [[Biotin co-treated with Pantothenic Acid co-treated with INS protein co-treated with Dexamethasone co-treated with the compound co-treated with Rosiglitazone] results in increased susceptibility to bisphenol A] which results in decreased expression of SLC2A13 mRNA (PMID 35504463)
- [[Biotin co-treated with Pantothenic Acid co-treated with INS protein co-treated with Dexamethasone co-treated with the compound co-treated with Rosiglitazone] results in increased susceptibility to bisphenol A] which results in decreased expression of SLC2A1 mRNA (PMID 35504463)
- [[Biotin co-treated with Pantothenic Acid co-treated with INS protein co-treated with Dexamethasone co-treated with the compound co-treated with Rosiglitazone] results in increased susceptibility to bisphenol A] which results in decreased expression of SLC34A2 mRNA (PMID 35504463)
- [[Biotin co-treated with Pantothenic Acid co-treated with INS protein co-treated with Dexamethasone co-treated with the compound co-treated with Rosiglitazone] results in increased susceptibility to bisphenol A] which results in decreased expression of SLC38A1 mRNA (PMID 35504463)
- [[Biotin co-treated with Pantothenic Acid co-treated with INS protein co-treated with Dexamethasone co-treated with the compound co-treated with Rosiglitazone] results in increased susceptibility to bisphenol A] which results in decreased expression of SLC38A3 mRNA (PMID 35504463)
- [[Biotin co-treated with Pantothenic Acid co-treated with INS protein co-treated with Dexamethasone co-treated with the compound co-treated with Rosiglitazone] results in increased susceptibility to bisphenol A] which results in decreased expression of SLC38A5 mRNA (PMID 35504463)
- [[Biotin co-treated with Pantothenic Acid co-treated with INS protein co-treated with Dexamethasone co-treated with the compound co-treated with Rosiglitazone] results in increased susceptibility to bisphenol A] which results in decreased expression of SLC4A11 mRNA (PMID 35504463)
- [[Biotin co-treated with Pantothenic Acid co-treated with INS protein co-treated with Dexamethasone co-treated with the compound co-treated with Rosiglitazone] results in increased susceptibility to bisphenol A] which results in decreased expression of SLC4A7 mRNA (PMID 35504463)
- [[Biotin co-treated with Pantothenic Acid co-treated with INS protein co-treated with Dexamethasone co-treated with the compound co-treated with Rosiglitazone] results in increased susceptibility to bisphenol A] which results in decreased expression of SLC5A3 mRNA (PMID 35504463)
- [[Biotin co-treated with Pantothenic Acid co-treated with INS protein co-treated with Dexamethasone co-treated with the compound co-treated with Rosiglitazone] results in increased susceptibility to bisphenol A] which results in decreased expression of SLC6A6 mRNA (PMID 35504463)
- [[Biotin co-treated with Pantothenic Acid co-treated with INS protein co-treated with Dexamethasone co-treated with the compound co-treated with Rosiglitazone] results in increased susceptibility to bisphenol A] which results in decreased expression of SLC7A11 mRNA (PMID 35504463)
- [[Biotin co-treated with Pantothenic Acid co-treated with INS protein co-treated with Dexamethasone co-treated with the compound co-treated with Rosiglitazone] results in increased susceptibility to bisphenol A] which results in decreased expression of SLC7A2 mRNA (PMID 35504463)
- [[Biotin co-treated with Pantothenic Acid co-treated with INS protein co-treated with Dexamethasone co-treated with the compound co-treated with Rosiglitazone] results in increased susceptibility to bisphenol A] which results in decreased expression of SLC7A7 mRNA (PMID 35504463)
- [[Biotin co-treated with Pantothenic Acid co-treated with INS protein co-treated with Dexamethasone co-treated with the compound co-treated with Rosiglitazone] results in increased susceptibility to bisphenol A] which results in decreased expression of SLC9A7 mRNA (PMID 35504463)
- [[Biotin co-treated with Pantothenic Acid co-treated with INS protein co-treated with Dexamethasone co-treated with the compound co-treated with Rosiglitazone] results in increased susceptibility to bisphenol A] which results in decreased expression of SLCO1A2 mRNA (PMID 35504463)
- [[Biotin co-treated with Pantothenic Acid co-treated with INS protein co-treated with Dexamethasone co-treated with the compound co-treated with Rosiglitazone] results in increased susceptibility to bisphenol A] which results in decreased expression of SLIT2 mRNA (PMID 35504463)
- [[Biotin co-treated with Pantothenic Acid co-treated with INS protein co-treated with Dexamethasone co-treated with the compound co-treated with Rosiglitazone] results in increased susceptibility to bisphenol A] which results in decreased expression of SLITRK2 mRNA (PMID 35504463)
- [[Biotin co-treated with Pantothenic Acid co-treated with INS protein co-treated with Dexamethasone co-treated with the compound co-treated with Rosiglitazone] results in increased susceptibility to bisphenol A] which results in decreased expression of SMAD3 mRNA (PMID 35504463)
- [[Biotin co-treated with Pantothenic Acid co-treated with INS protein co-treated with Dexamethasone co-treated with the compound co-treated with Rosiglitazone] results in increased susceptibility to bisphenol A] which results in decreased expression of SMG1 mRNA (PMID 35504463)
- [[Biotin co-treated with Pantothenic Acid co-treated with INS protein co-treated with Dexamethasone co-treated with the compound co-treated with Rosiglitazone] results in increased susceptibility to bisphenol A] which results in decreased expression of SMURF1 mRNA (PMID 35504463)
- [[Biotin co-treated with Pantothenic Acid co-treated with INS protein co-treated with Dexamethasone co-treated with the compound co-treated with Rosiglitazone] results in increased susceptibility to bisphenol A] which results in decreased expression of SOCS3 mRNA (PMID 35504463)
- [[Biotin co-treated with Pantothenic Acid co-treated with INS protein co-treated with Dexamethasone co-treated with the compound co-treated with Rosiglitazone] results in increased susceptibility to bisphenol A] which results in decreased expression of SORCS2 mRNA (PMID 35504463)
- [[Biotin co-treated with Pantothenic Acid co-treated with INS protein co-treated with Dexamethasone co-treated with the compound co-treated with Rosiglitazone] results in increased susceptibility to bisphenol A] which results in decreased expression of SORT1 mRNA (PMID 35504463)
- [[Biotin co-treated with Pantothenic Acid co-treated with INS protein co-treated with Dexamethasone co-treated with the compound co-treated with Rosiglitazone] results in increased susceptibility to bisphenol A] which results in decreased expression of SPATA17 mRNA (PMID 35504463)
- [[Biotin co-treated with Pantothenic Acid co-treated with INS protein co-treated with Dexamethasone co-treated with the compound co-treated with Rosiglitazone] results in increased susceptibility to bisphenol A] which results in decreased expression of SPNS2 mRNA (PMID 35504463)
- [[Biotin co-treated with Pantothenic Acid co-treated with INS protein co-treated with Dexamethasone co-treated with the compound co-treated with Rosiglitazone] results in increased susceptibility to bisphenol A] which results in decreased expression of SPTBN2 mRNA (PMID 35504463)
- [[Biotin co-treated with Pantothenic Acid co-treated with INS protein co-treated with Dexamethasone co-treated with the compound co-treated with Rosiglitazone] results in increased susceptibility to bisphenol A] which results in decreased expression of SPTLC3 mRNA (PMID 35504463)

Compound: 1-Methyl-3-isobutylxanthine (MeSH D015056)
